Organism: Erythrobacter longus

Member: Chlorophyllide reductase subunit Z, gene bchZ, UniProt Q9KWI8, EC 1.3.7.15
  3-deacetyl-3-vinylbacteriochlorophyllide a + 2 oxidized [2Fe-2S]-[ferredoxin] + ADP + phosphate = chlorophyllide a + 2 reduced [2Fe-2S]-[ferredoxin] + ATP + H2O + H(+) [RHEA:37051]
  bacteriochlorophyllide a + 2 oxidized [2Fe-2S]-[ferredoxin] + ADP + phosphate = 3-acetyl-3-devinylchlorophyllide a + 2 reduced [2Fe-2S]-[ferredoxin] + ATP + H2O + H(+) [RHEA:48944]
  3-deacetyl-3-(1-hydroxyethyl)bacteriochlorophyllide a + 2 oxidized [2Fe-2S]-[ferredoxin] + ADP + phosphate = 3-devinyl-3-(1-hydroxyethyl)chlorophyllide a + 2 reduced [2Fe-2S]-[ferredoxin] + ATP + H2O + H(+) [RHEA:48948]

Pathway: bacteriochlorophyll biosynthesis (porphyrin-containing compound metabolism) in Erythrobacter longus.
